Curated chemical-gene interactions, Comparative Toxicogenomics Database
Organism: Homo sapiens

The compound results in decreased expression of protein:
- GRB2, MMP2, MMP9, SOS1, TIMP1 (PMID 35735092)
- MMP14, TIMP2 (PMID 18495463)
- ERBB2 (PMID 34291863)
- WT1 (PMID 18034345)

The compound results in decreased expression of protein modified form:
- AKT1, EGFR, MAPK1, MAPK3, PDPK1, RAF1 (PMID 35735092)

The compound results in increased expression of mRNA:
- GCLM, HMOX1, NQO1 (PMID 19188863)
- CD36 (PMID 23386263)
- MGAT3 (PMID 19090986)

The compound results in increased expression of protein:
- GCLM, HMOX1, NQO1 (PMID 19188863)

The compound results in decreased activity of protein:
- ABCC1, ABCC2 (PMID 15885658)

The compound results in decreased secretion of protein:
- PLAU (PMID 18495463)

The compound binds to protein:
- PPARG (PMID 15713005)

The compound results in decreased expression of mRNA:
- WT1 (PMID 18034345)

Interactions in context:
- [the compound co-treated with Curcumin co-treated with demethoxycurcumin] inhibits the reaction [VEGFA protein results in increased phosphorylation of AKT1 protein] (PMID 35752269)
- the compound inhibits the reaction [VEGFA protein results in increased phosphorylation of AKT1 protein] (PMID 35752269)
- [the compound analog co-treated with APP protein] results in increased expression of MGAT3 mRNA (PMID 22029407)
- [the compound analog co-treated with APP protein] results in increased expression of TLR2 mRNA (PMID 22029407)
- [the compound analog co-treated with APP protein] results in increased expression of TLR3 mRNA (PMID 22029407)
- [the compound analog co-treated with APP protein] results in increased expression of TLR4 mRNA (PMID 22029407)
- [the compound analog co-treated with APP protein] results in increased expression of VDR mRNA (PMID 22029407)
- [the compound co-treated with APP protein] results in increased expression of MGAT3 mRNA (PMID 22029407)
- [the compound co-treated with APP protein] results in increased expression of TLR2 mRNA (PMID 22029407)
- [the compound co-treated with APP protein] results in increased expression of TLR3 mRNA (PMID 22029407)
- [the compound co-treated with APP protein] results in increased expression of TLR4 mRNA (PMID 22029407)
- the compound inhibits the reaction [APP protein binds to APP protein] (PMID 19715544)
- the compound inhibits the reaction [Tetradecanoylphorbol Acetate results in increased expression of CD36 mRNA] (PMID 23386263)
- the compound binds to and results in decreased activity of CYP19A1 protein (PMID 39746524)
- ERBB2 protein results in increased susceptibility to the compound (PMID 34291863)
- [the compound co-treated with Curcumin co-treated with demethoxycurcumin] inhibits the reaction [VEGFA protein results in increased phosphorylation of KDR protein] (PMID 35752269)
- the compound inhibits the reaction [VEGFA protein results in increased phosphorylation of KDR protein] (PMID 35752269)
- [the compound co-treated with Curcumin co-treated with demethoxycurcumin] inhibits the reaction [VEGFA protein results in increased phosphorylation of MAPK1 protein] (PMID 35752269)
- the compound inhibits the reaction [VEGFA protein results in increased phosphorylation of MAPK1 protein] (PMID 35752269)
- [the compound co-treated with Curcumin co-treated with demethoxycurcumin] inhibits the reaction [VEGFA protein results in increased phosphorylation of MAPK3 protein] (PMID 35752269)
- the compound inhibits the reaction [VEGFA protein results in increased phosphorylation of MAPK3 protein] (PMID 35752269)
- the compound results in decreased secretion of and results in decreased activity of MMP2 protein modified form (PMID 18495463)
- the compound results in decreased secretion of and results in decreased activity of MMP9 protein (PMID 18495463)
- the compound inhibits the reaction [Tetradecanoylphorbol Acetate results in increased expression of MSR1 mRNA] (PMID 23386263)

Effects on cell and tissue processes:
- the compound inhibits the reaction [Copper results in increased lipoprotein lipid oxidation] (PMID 23386263)
- the compound inhibits the reaction [Tetradecanoylphorbol Acetate results in increased low-density lipoprotein particle clearance], in Monocytes, Cell Line, Tumor (PMID 23386263)
- the compound results in increased negative regulation of cell migration, in Neuroglia, Cell Line, Tumor (PMID 35735092)
- the compound results in increased negative regulation of cell population proliferation, in HEK293 Cells (PMID 29555536)
- the compound results in increased negative regulation of cell population proliferation, in Urinary Bladder, Cell Line, Tumor (PMID 34291863)
- the compound results in increased negative regulation of cell population proliferation, in Urinary Bladder, Epithelial Cells, Cell Line, Transformed (PMID 34291863)
- the compound results in increased negative regulation of cell population proliferation, in Neuroglia, Cell Line, Tumor (PMID 35735092)
- the compound results in increased negative regulation of estradiol secretion, in Placenta, Tumor Cells, Cultured (PMID 39746524)

Compound: bisdemethoxycurcumin (MeSH C034786)
